MNXR105506: Amino Acid-Polyamine-Organocation (APC)

Reaction: glycine [side 1] + L-methionine [side 2] = glycine [side 2] + L-methionine [side 1]
Mass and charge balanced. Transport between compartments.
Compounds:
- glycine (MNXM29; chebi:57305), C2H5NO2, charge 0, SMILES [NH3+]CC(=O)[O-]
- L-methionine (MNXM738804; chebi:57844), C5H11NO2S, charge 0, SMILES CSCC[C@H]([NH3+])C(=O)[O-]
EC numbers: 2.A.3.8.1

The same reaction in each source database:
- BiGG r1546 (Amino Acid-Polyamine-Organocation (APC)): Glycine [cytosol] + L-Methionine [extracellular] = L-Methionine [cytosol] + Glycine [extracellular]
- VMH r1546: Glycine [extracellular] + L-methionine [cytosol] => Glycine [cytosol] + L-methionine [extracellular]
